Ketobemidone
KEGG drug group DG00815

## Class
  Analgesic
  DG01984  Opioid analgesics

## Members
  D08100  Ketobemidone (INN)
  D08101  Ketobemidone hydrochloride

## Comment
  ATC code: N02AB01
